Large1 mouse PMID:15184894
Organism: Mus musculus
Type: Gene Ontology causal activity model
Gene products: Large1

Activities:
1. activity of Large1 [direct assay, mutant phenotype: PMID 15184894]
   is causally upstream of or within glycoprotein biosynthetic process [direct assay, mutant phenotype: PMID 15184894]

2. activity of Large1 [sequence orthology: PMID 15184894]
   is causally upstream of or within cellular component organization [sequence orthology: PMID 15184894]